Organism: Thermomicrobium roseum (strain ATCC 27502 / DSM 5159 / P-2)

Member: NADPH-dependent 7-cyano-7-deazaguanine reductase, gene queF (trd_1679), UniProt B9L0W9, EC 1.7.1.13
  7-aminomethyl-7-carbaguanine + 2 NADP(+) = 7-cyano-7-carbaguanine + 2 NADPH + 3 H(+) [RHEA:13409]
  Location: Cytoplasm
  Evidence for the pathway: by sequence model

Pathway: tRNA-queuosine biosynthesis (trna modification) in Thermomicrobium roseum (strain ATCC 27502 / DSM 5159 / P-2).
